# HrcA regulon

Organism: Caulobacter segnis ATCC 21756
Source: RegPrecise 3
Regulator type: Transcription factor
Regulation mode: repressor
Size: 2 genes in 1 operons
Method: comparative genomics reconstruction; positions are relative to the first gene's start codon

Regulated operons:
- groS-groL. Site: TTAGCACTCGGAGGGAGCGACTGCTAA at -87 (score 7.3). Genes: groS (Cseg_3693): Heat shock protein 60 family co-chaperone GroES; groL (Cseg_3694): Heat shock protein 60 family chaperone GroEL.

Biological process: Heat shock response
Effector: Heat shock
Regulator family: HrcA
Regulator locus tag: Cseg_4005
Regulog: HrcA - Caulobacterales
